Organism: Shewanella halifaxensis (strain HAW-EB4)

Sub-pathway: heme O from protoheme
Step 1 of 1: Protoheme IX farnesyltransferase, gene cyoE (Shal_0251), UniProt B0TNS4, EC 2.5.1.141
  heme b + (2E,6E)-farnesyl diphosphate + H2O = Fe(II)-heme o + diphosphate [RHEA:28070]
  Location: Cell inner membrane; Multi-pass membrane protein
  Evidence for the pathway: by sequence model

Pathway: heme O biosynthesis (porphyrin-containing compound metabolism) in Shewanella halifaxensis (strain HAW-EB4).
